Wnt4
Organism: Mus musculus
Protein name: Protein Wnt-4

Ligands in cell-cell communication lists:
- A0A0R4J001: listed by OmniPath ligrecextra; inhibition
- B1ASC1: listed by OmniPath ligrecextra; stimulation
- Cer1 (Cerberus): listed by OmniPath ligrecextra; inhibition
- Dkk1 (Dickkopf-related protein 1): listed by OmniPath ligrecextra; inhibition; PMID 11448771, 17804805, 22807036
- Dkk2 (Dickkopf-related protein 2): listed by OmniPath ligrecextra; inhibition
- Dkk4 (Dickkopf-related protein 4): listed by OmniPath ligrecextra; inhibition
- Draxin (Draxin): listed by OmniPath ligrecextra; inhibition
- Frzb (Secreted frizzled-related protein 3): listed by OmniPath ligrecextra; inhibition
- Igfbp4 (Insulin-like growth factor-binding protein 4): listed by OmniPath ligrecextra; inhibition
- Notum (Palmitoleoyl-protein carboxylesterase NOTUM): listed by OmniPath ligrecextra; inhibition
- Porcn (Protein-serine O-palmitoleoyltransferase porcupine): listed by OmniPath ligrecextra; stimulation; PMID 10866835
- Rspo2 (R-spondin-2): listed by OmniPath ligrecextra; stimulation
- Rspo3 (R-spondin-3): listed by OmniPath ligrecextra; stimulation
- Rspo4 (R-spondin-4): listed by OmniPath ligrecextra; stimulation
- Serpinf1 (Pigment epithelium-derived factor): listed by OmniPath ligrecextra; inhibition
- Sfrp1 (Secreted frizzled-related protein 1): listed by OmniPath ligrecextra; inhibition; PMID 11287180, 23331499, 18988627
- Sfrp2 (Secreted frizzled-related protein 2): listed by OmniPath ligrecextra; inhibition; PMID 9853965
- Sfrp4 (Secreted frizzled-related sequence protein 4): listed by OmniPath ligrecextra; inhibition
- Sost (Sclerostin): listed by OmniPath ligrecextra; inhibition
- Sostdc1 (Sclerostin domain-containing protein 1): listed by OmniPath ligrecextra; inhibition
- Wif1 (Wnt inhibitory factor 1): listed by OmniPath ligrecextra; inhibition; PMID 15555925, 19755491